MNXR156007: D phenylalanine reversible transport via proton symport periplasm

Reaction: PMF [side 1] + D-phenylalanine [side 1] = PMF [side 2] + D-phenylalanine [side 2]
Mass and charge balanced. Transport between compartments.
Compounds:
- PMF (MNXM01; mnx:PMF), H, charge 1, SMILES [H+]
- D-phenylalanine (MNXM1093965; biggM:phe__D)

The same reaction in each source database:
- BiGG DPHEt2rpp (D phenylalanine reversible transport via proton symport periplasm): H+ [cytosol] + D-phenylalanine [cytosol] = H+ [periplasm] + D-phenylalanine [periplasm]
